Possible Homo sapiens genes, matched automatically to the figure's text: NRG1, CCNA2, CDK1, MIR590

Caption: Exogenous signaling by growth factors, such as NRG/ERBB and IGF family members, activates intracellular pathways that promote cardiomyocyte (CM) proliferation and regeneration mechanisms. The Hippo kinase pathway is an intrinsic signaling pathway that triggers inhibitory phosphorylation of the CM proliferation protein Yap. This leads to either Yap sequestration at the plasma membrane with the dystrophin glycoprotein complex (DGC) or in the cytosol with 14–3-3 (dashed arrows). Treatment of CMs with agrin or anti-Hippo (shSalv) molecules promotes localization of dephosphorylated Yap to the nucleus to drive expression of CM renewal genes. MicroRNAs (miRs) can positively or negatively regulate CM proliferation, and development of anti-miR antagomiR molecules have innovated cardiac repair strategies. The CM cell cycle can be reactivated via modulation of regulators such as Cyclin A2 and member of the Cyclin B and Cyclin D families. Delivery of Wee1 and TGFb inihibitor molecules enhances cyclin/CDK-induced cardiac repair. CM proliferation: positive regulators (green), negative regulators (red). . (Illustration Credit: Ben Smith).
Paper: Stimulating Cardiogenesis as a Treatment for Heart Failure. Todd R. Heallen, et al. Circ Res. ;124(11):1647-1657. PMC6534162, F2
Pathway figure: Stimulating Cardiogenesis as a Treatment for Heart Failure
